# N-Acetyl-beta-D-galactosamine
KEGG compound C05021

## Properties
  Formula: C8H15NO6
  Exact mass: 221.0899
  Mol weight: 221.21

## Cross-references
  PubChem: 7497
  ChEBI: 28497
  PDB-CCD: NGA[PDBj]
  NIKKAJI: J1.797.265K
